Hyaluronan catabolic process (Mouse)
Organism: Mus musculus
Type: Gene Ontology causal activity model
Sourced from: gomodel:R-HSA-2160916

Activities:
1. sodium:proton antiporter activity, enabled by Chp1 (part of transporter complex) [PMID 23904602, PMID 34108458]
   occurs in: membrane raft [PMID 23904602]
   part of: hyaluronan catabolic process
   directly positively regulates (+) step 4 (Hyal2 hyalurononglucosaminidase activity) [PMID 23904602]

2. channel regulator activity, enabled by Cd44 [PMID 15090545]
   occurs in: membrane raft [PMID 15090545]
   part of: hyaluronan catabolic process [PMID 15090545]
   directly positively regulates (+) step 3 (Slc9a1 sodium:proton antiporter activity) [PMID 15090545]

3. sodium:proton antiporter activity, enabled by Slc9a1 (part of transporter complex) [PMID 15090545]
   occurs in: membrane raft [PMID 15090545]
   part of: hyaluronan catabolic process [PMID 15090545]
   directly positively regulates (+) step 4 (Hyal2 hyalurononglucosaminidase activity) [PMID 15090545]

4. hyalurononglucosaminidase activity, enabled by Hyal2 [PMID 15090545, PMID 26887442]
   occurs in: membrane raft [PMID 15090545, PMID 21740893]
   part of: hyaluronan catabolic process [PMID 23172227, PMID 26887442]
   is causally upstream of, positive effect (+) step 5 (endosome to lysosome transport)
   provides input for step 9 (Cd44 cargo receptor activity); step 8 (Hmmr cargo receptor activity); step 7 (Stab2 cargo receptor activity); step 6 (Lyve1 cargo receptor activity)

5. endosome to lysosome transport
   is causally upstream of, positive effect (+) step 10 (Hyal1 hyalurononglucosaminidase activity)

6. cargo receptor activity, enabled by Lyve1 [PMID 11278811, PMID 32736525]
   occurs in: membrane raft
   part of: hyaluronan catabolic process [PMID 11278811]; receptor-mediated endocytosis [PMID 11278811, PMID 32736525]
   provides input for step 10 (Hyal1 hyalurononglucosaminidase activity)

7. cargo receptor activity, enabled by Stab2 [PMID 22371575]
   occurs in: membrane raft
   part of: hyaluronan catabolic process [PMID 22371575]; receptor-mediated endocytosis [PMID 22371575]
   provides input for step 10 (Hyal1 hyalurononglucosaminidase activity)

8. cargo receptor activity, enabled by Hmmr [PMID 26528478]
   occurs in: membrane raft
   part of: hyaluronan catabolic process [PMID 26528478]; receptor-mediated endocytosis [PMID 26528478]
   provides input for step 10 (Hyal1 hyalurononglucosaminidase activity)

9. cargo receptor activity, enabled by Cd44 [PMID 16945930, PMID 1703543, PMID 26528478]
   occurs in: membrane raft [PMID 16945930]
   part of: hyaluronan catabolic process [PMID 16945930, PMID 26528478]; receptor-mediated endocytosis [PMID 26528478]
   provides input for step 10 (Hyal1 hyalurononglucosaminidase activity)

10. hyalurononglucosaminidase activity, enabled by Hyal1 [PMID 26887442]
   occurs in: lysosome [PMID 22451654]
   part of: hyaluronan catabolic process [PMID 22451654, PMID 26887442]
   provides input for step 11 (Gusb beta-glucuronidase activity)

11. beta-glucuronidase activity, enabled by Gusb [PMID 20385825, PMID 7354065]
   occurs in: lysosome [PMID 4841576]
   part of: hyaluronan catabolic process [PMID 20385825, PMID 7354065]
   provides input for step 13 (Hexa beta-N-acetylhexosaminidase activity); step 12 (Hexb beta-N-acetylhexosaminidase activity); step 15 (Slc17a5 D-glucuronate transmembrane transporter activity)

12. beta-N-acetylhexosaminidase activity, enabled by Hexb [PMID 22451654]
   occurs in: lysosome [PMID 22451654]
   part of: hyaluronan catabolic process [PMID 22451654]
   provides input for step 14 (Gusb beta-glucuronidase activity)

13. beta-N-acetylhexosaminidase activity, enabled by Hexa [PMID 22451654]
   occurs in: lysosome [PMID 22451654]
   part of: hyaluronan catabolic process [PMID 22451654]
   provides input for step 14 (Gusb beta-glucuronidase activity)

14. beta-glucuronidase activity, enabled by Gusb [PMID 6459778]
   occurs in: lysosome [PMID 4841576]
   part of: hyaluronan catabolic process [PMID 20385825, PMID 6459778]
   provides input for step 15 (Slc17a5 D-glucuronate transmembrane transporter activity)

15. D-glucuronate transmembrane transporter activity, enabled by Slc17a5 [PMID 10581036, PMID 20424173]
   occurs in: lysosomal membrane [PMID 10581036]

Gene products: Cd44, Chp1, Gusb, Hexa, Hexb, Hmmr, Hyal1, Hyal2, Lyve1, Slc17a5, Slc9a1, Stab2